Curated chemical-gene interactions, Comparative Toxicogenomics Database
Organism: organism not stated

The compound affects the expression of:
- PLAUR, SERPINE1 (PMID 21788198)

The compound results in decreased expression of:
- CCL2 (PMID 21788198)

Compound: fenoxycarb (MeSH C052034)
